# VISFATIN signalling
Organism: Mus musculus
Source: CellChatDB v2

Ligand -> receptor pairs (+ joins subunits):
- Nampt -> Itga5+Itgb1 (secreted signaling; PMID 28490838)

Ligand-side genes: Nampt (Nicotinamide phosphoribosyltransferase)
Receptor genes: Itga5 (Integrin alpha-5); Itgb1 (Integrin beta-1)